cellobiose degradation locus of Thermotoga neapolitana (PUL0423)
============================================================

Experimentally studied polysaccharide utilization locus (dbCAN-PUL).
Substrate: cellobiose
Direction: degradation
Organism: Thermotoga neapolitana
Genome: AF039487, 471-4846
Loci: cbpA-gghA-amyB
Evidence: clone and expression, enzyme activity assay
PMID: 10960102
CAZyme families: GH1,GH94
Paper: Cloning and characterization of the glucooligosaccharide catabolic pathway beta-glucan glucohydrolase and cellobiose phosphorylase in the marine hyperthermophile Thermotoga neapolitana. 10960102, J Bacteriol. 2000 Sep;182(18):5172-9. doi: 10.1128/JB.182.18.5172-5179.2000.

Characterization in Thermotoga neapolitana of a catabolic gene cluster encoding two glycosyl hydrolases, 1,4-beta-D-glucan glucohydrolase (GghA) and cellobiose phosphorylase (CbpA), and the apparent absence of a cellobiohydrolase (Cbh) suggest a nonconventional pathway for glucan utilization in Thermotogales. GghA purified from T. neapolitana is a 52.5-kDa family 1 glycosyl hydrolase with optimal activity at pH 6.5 and 95 degrees C. GghA releases glucose from soluble glucooligomers, with a preference for longer oligomers: k(cat)/K(m) values are 155.2, 76.0, and 9.9 mM(-1) s(-1) for cellotetraose, cellotriose, and cellobiose, respectively. GghA has broad substrate specificity, with specific activities of 236 U/mg towards cellobiose and 251 U/mg towards lactose. With p-nitrophenyl-beta-glucoside as the substrate, GghA exhibits biphasic kinetic behavior, involving both substrate- and end product-directed activation. Its capacity for transglycosylation is a factor in this activation. Cloning of gghA revealed a contiguous upstream gene (cbpA) encoding a 93.5-kDa cellobiose phosphorylase. Recombinant CbpA has optimal activity at pH 5.0 and 85 degrees C. It has specific activity of 11.8 U/mg and a K(m) of 1.42 mM for cellobiose, but shows no activity towards other disaccharides or cellotriose. With its single substrate specificity and low K(m) for cellobiose (compared to GghA's K(m) of 28.6 mM), CbpA may be the primary enzyme for attacking cellobiose in Thermotoga spp. By phosphorolysis of cellobiose, CbpA releases one activated glucosyl molecule while conserving one ATP molecule per disaccharide. CbpA is the first hyperthermophilic cellobiose phosphorylase to be characterized.

Genes in order:

cbpA, 472-2910 (+): CAZyme, GH94
gghA, 3013-4347 (+): CAZyme, GH1
amyB, 4571-4846 (+): putative amylase B